TLR signaling pathways in cerebral IT
Immune mechanisms in cerebral ischemic tolerance. Lidia Garcia-Bonilla, et al. Front Neurosci. 2014;8:44. PMC3940969, Figure 2

TLR signaling pathways in cerebral IT. (A) Preconditioning through TLRs may be afford by exposure with low dose of pathogen-associated molecular pattern (PAMPs) molecules (Mallard, ). TLRs are localized either at the outer cell surface (TLR1, TLR2, TLR4, and TLR6) or within endosomes (TLR7 and TLR9) (Marsh et al., ). TLR2 dimerizes with TLR1 or TLR6 and is activated upon binding of PAMPs such as the synthetic lipopeptide Pam3CysSerLys4 (Pam3CSK4), the non-peptide ligand lipoteichoic acid (LTA) or peptidoglycans (PGN). TLR4 predominantly recognizes lipopolysaccharides (LPS) from Gram-negative bacteria. TLR7 and TRL9 can be activated by the synthetic imidazoquinoline Gardiquimod (GDQ) or small DNA such as non-methylated cytosine-guanosine (CpG), respectively (Wang et al., ). Preconditioning of TLRs will favor the activation of the myeloid differentiation factor-88 (MyD88)-dependent pathway. Upon binding of ligands, MyD88 is activated either directly (TLR7/9) or via the toll-interleukin 1 receptor (TIR) domain containing adaptor protein TIRAP (TLR2/4). The latter further mobilizes members of the IL-1R-associated kinase family (IRAK) leading to the subsequent binding/activation of TNF receptor associated factor-6 (TRAF6), the inhibitor of κB kinase (IKK) complex (composed of IKKα and IKKβ) and IκB. Once IκB is phosphorylated and degraded by the proteasome, nuclear factor-κB (NF-κB) translocates to the nucleus leading to low level of pro-inflammatory cytokine synthesis, such as TNF-α. TLR PC also induces the production of several negative inhibitors of TLR signaling, targeting mainly MyD88 and NF-κB pathways. Induction of proinflammatory cytokines and activation of such inhibitors are required to induce a state of ischemic tolerance (Marsh et al., ; Vartanian and Stenzel-Poore, ; Wang et al., ). In addition to activating the MyD88-dependent pathway, TLR4 signals through the MyD88-independent pathway to activate IRF3 by sequential recruiting of the adaptor molecule TIR inducing interferon β (TRIF) and IKKε resulting in expression of anti-inflammatory type I interferon (IFN) genes, including IFNβ (Marsh et al., ). Type I IFNγ genes are also induced by TLR7/9 activation through the TRAF6/IKKα pathway (Hoshino et al., ). (B) Damage-associated molecular pattern (DAMPs) molecules are endogenous ligands of TLRs produced in response to ischemic injury (Vabulas et al., ). Following preconditioning, activation of TLR4/7/9 by DAMPs will fail to activate MyD88 and the subsequent signaling molecules, such as IRAK and NF-κB. Indeed, several inhibitors produced during the first exposition of TLRs to exogenous stimuli will block the signaling of TLRs to NF-κB. Whether pro-inflammatory cytokines are suppressed or up-regulated is controversial and might be model specific (Marsh et al., ; Vartanian and Stenzel-Poore, ). On one hand, TLR preconditioning induces a down-regulation of NF-κB. On the other hand, it has been shown that neuroprotection following cerebral ischemia is achieved by an up-regulation of the TLR-IRF axis generating an increase of TGF-β, IL-10, IFNα, and IFNβ anti-inflammatory cytokines (Stevens et al., ; Leung et al., ). Thus, TLR preconditioning induces a reorganization of the TLR signaling pathways after cerebral ischemia toward TRIF/IRF signaling that may confer protection of the brain against ischemic damage.

Automatic matches of the figure's words to Homo sapiens gene names (unchecked): LTA, TLR9, TLR7, TLR1, TLR2, TLR6, TLR4, MYD88, TIRAP, IRAK4, TRAF6, IRAK1, IRF3, IRF7
